Text mining of the figure suggests these Homo sapiens genes: PAX7, MEF2A, MYF5, MYH7B

Caption: Proposed mechanism about excessive caffeine intake-disturbed differentiation of myogenic progenitors through retinoic acid (RA) signaling pathway.
Paper: Retinoic Acid Signaling Plays a Crucial Role in Excessive Caffeine Intake-Disturbed Apoptosis and Differentiation of Myogenic Progenitors. Nian Wu, et al. Front Cell Dev Biol. 2021;9:586767. PMC8006404, Figure 7
Pathway figure: Proposed mechanism about excessive caffeine intake-disturbed differentiation of myogenic progenitors through retinoic acid (RA) signaling pathway
